Pathway: glycerophospholipid metabolism
Organism: Teredinibacter turnerae (strain ATCC 39867 / T7901)

Class: Membrane lipid metabolism

Member: Glycerol-3-phosphate dehydrogenase [NAD(P)+], gene gpsA (TERTU_2515), UniProt C5BL79, EC 1.1.1.94
  dihydroxyacetone phosphate + NADH + H(+) => sn-glycerol 3-phosphate + NAD(+) [RHEA:11092]
  dihydroxyacetone phosphate + NADPH + H(+) => sn-glycerol 3-phosphate + NADP(+) [RHEA:11096]
  Location: Cytoplasm
  Evidence for the pathway: by sequence model
